Canonical TGFB Signaling and Its Contribution to Endometrial Cancer Development and Progression—Underestimated Target of Anticancer Strategies
Canonical TGFβ Signaling and Its Contribution to Endometrial Cancer Development and Progression—Underestimated Target of Anticancer Strategies. Piotr K. Zakrzewski. J Clin Med. 2021 Sep;10(17):3900. PMC8432036, F5

Canonical TGFβ signaling mediated by TGFβ co-receptor betaglycan and soluble betaglycan formed after proteolytic cleavage. TGFβ ligands presentation to the dedicated TGFβRs includes the formation of a binary complex between betaglycan and TGFβ dimer, which potentiates binding of TGFβRIIs. In turn, once bound, TGFβRIIs lead to recruitment of TGFβRIs, with a simultaneous displacement of betaglycan from signaling complex. Betaglycan can also modulate TGFβ signaling due to its ectodomain shedding. A soluble form of betaglycan effectively sequestrates TGFβ dimers, thus diminishing pathway activation.

Text mining of the figure suggests these Homo sapiens genes: SMAD7, TGFBR1, SMAD2, SMAD3, SMAD4
